BTG1 (Homo sapiens): relations recorded in Comparative Toxicogenomics Database
Pathway Commons computed the links between genes from records about chemicals. Many just mean that two genes share a chemical or a treatment in the cited papers.

BTG1 has its expression controlled by INS [PMID 28628672]; NOG [PMID 27188386]; PIK3CA [PMID 20453058].
BTG1 has its state changed by AQP7 [PMID 11972053, 32406909]; AQP9 [PMID 11972053, 19341753, 32406909]; AS3MT [PMID 28537708, 32406909]; CTSL [PMID 23968587, 32406909]; GSTO1 [PMID 16930657, 32406909]; PNP [PMID 12928150, 19248796, 32406909]; SLCO1B1 [PMID 16479312, 32406909].
BTG1 is affected by (+)-catechin [PMID 15465739]; (-)-demecolcine [PMID 23649840]; (-)-epigallocatechin 3-gallate [PMID 16084531, 22079256]; (S)-colchicine [PMID 24211769]; 1-chloro-2,4-dinitrobenzene [PMID 17374397]; 17beta-estradiol [PMID 16474171, 31614463]; 17beta-hydroxy-5alpha-androstan-3-one [PMID 29581250]; 3-Nitrobenzanthrone [PMID 34036453]; 3-isobutyl-1-methyl-7H-xanthine [PMID 28628672]; 4-(ethoxymethylene)-2-phenyloxazol-5-one [PMID 17374397]; Aroclor 1254 [PMID 16934159]; Arsenic Trioxide [PMID 18231732]; Copper [PMID 20971185]; Delta(9)-tetrahydrocannabinol [PMID 32103029]; Enterolactone [PMID 19167446]; N(6)-dimethylallyladenine [PMID 16129123]; N(alpha)-methyl-L-tryptophan [PMID 31054353]; N-acetyl-L-cysteine [PMID 16084531]; Resveratrol [PMID 19167446]; Rosiglitazone [PMID 25572481]; Silver [PMID 26014281]; Vincristine [PMID 23649840]; acetylsalicylic acid [PMID 12800193, 15928584]; adenine [PMID 24211769]; afimoxifene [PMID 21233418].
BTG1 is affected by aflatoxin B1 [PMID 19770486, 21632981, 21641981, 27153756]; all-trans-retinoic acid [PMID 12875902, 16129123]; arsenite(3-) [PMID 32406909]; atrazine [PMID 18585445, 22378314]; benzene [PMID 20359517]; benzo[a]pyrene [PMID 20106945, 21632981, 22228805, 27901495]; benzo[a]pyrene diol epoxide I [PMID 19150397, 20018196, 20382639]; bis(2-chloroethyl) sulfide [PMID 25102026]; bisphenol A [PMID 16474171, 18007998, 25181051, 28628672]; calcitriol [PMID 12875902]; celastrol [PMID 17010675]; chloropicrin [PMID 26352163, 28476498]; cisplatin [PMID 19561079, 21858171, 27392435]; copper(II) sulfate [PMID 19549813]; coumestrol [PMID 19167446]; crocidolite asbestos [PMID 18687144]; cyclosporin A [PMID 25562108]; cylindrospermopsin [PMID 24921660]; dexamethasone [PMID 12782123, 28628672]; dichloromethane [PMID 20359517]; diuron [PMID 35967413]; divanadium pentaoxide [PMID 17459161]; dorsomorphin [PMID 27188386]; doxorubicin [PMID 16705698, 29803840]; estrogen [PMID 21233418].
BTG1 is affected by ethyl methanesulfonate [PMID 23649840]; ethylbenzene [PMID 20359517]; formaldehyde [PMID 20655997, 23649840]; gedunin [PMID 17010675]; genistein [PMID 16474171]; indometacin [PMID 16984733, 28628672]; isoflavones [PMID 17374662]; malathion [PMID 32069766]; methyl methanesulfonate [PMID 23649840]; methylisothiazolinone [PMID 31629900]; naphthoquinone [PMID 23811387]; nickel dichloride [PMID 17312168]; nickel sulfate [PMID 16780908, 17374397, 22714537]; o-xylene [PMID 20359517]; paracetamol [PMID 15606129, 17562736, 25458485]; phenylmercury acetate [PMID 26272509, 27188386]; piroxicam [PMID 21858171]; polychlorobiphenyl [PMID 16474171]; potassium chromate [PMID 22079256]; quercetin [PMID 21632981]; silicon dioxide [PMID 25895662]; sodium arsenite [PMID 28595984, 34032870]; sunitinib [PMID 31533062]; temozolomide [PMID 31758290]; toluene [PMID 20359517].
BTG1 is affected by trichloroethene [PMID 20359517]; triclosan [PMID 30510588]; urethane [PMID 28818685]; valproic acid [PMID 17292431, 19136453, 23179753, 24935251, 25979313, 29154799].
BTG1 is in a complex with G3BP1.